MNXR195725: reaction in the MetaNetX namespace

Reaction: selenium atom (MNXM1368696) = selenate (MNXM2282)
Not balanced or not checked.

The same reaction in each source database:
- KEGG R03603: Selenium <=> Selenate
